EC 7.1.1.8: quinol--cytochrome-c reductase

Other names: complex III (mitochondrial electron transport); cytochrome bc1 complex; ubiquinol--cytochrome-c reductase; ubiquinone--cytochrome-c oxidoreductase
Class: Translocases (EC 7.-.-.-) > Catalysing the translocation of hydrons (EC 7.1.-.-) > Hydron translocation or charge separation linked to oxidoreductase reactions (EC 7.1.1.-)
Reaction catalysed:
- a quinol + 2 Fe(III)-[cytochrome c](out) = a quinone + 2 Fe(II)-[cytochrome c](out) + 2 H(+)(out)
Rhea reactions: a quinol + 2 Fe(III)-[cytochrome c](out) = a quinone + 2 Fe(II)-[cytochrome c](out) + 2 H(+)(out) (RHEA:11484)
Comments:
- The enzyme, often referred to as the cytochrome bc1 complex or complex III, is the third complex in the electron transport chain.
- It is present in the mitochondria of all aerobic eukaryotes and in the inner membranes of most bacteria.
- The mammalian enzyme contains cytochromes b-562, b-566 and c1, and a 2-iron ferredoxin.
- Depending on the organism and physiological conditions, the enzyme extrudes either two or four protons from the cytoplasmic to the non-cytoplasmic compartment (cf. EC 1.6.99.3).
- Formerly EC 1.10.2.2.
Cofactors recorded on its proteins: [2Fe-2S] cluster (43), heme c (12), heme (10), heme b (2)

Swiss-Prot proteins (75 in 51 organisms):
- Allochromatium vinosum (strain ATCC 17899 / DSM 180 / NBRC 103801 / NCIMB 10441 / D) (Chromatium vinosum): petA (O31214)
- Aotus azarae (Azara's night monkey) (Simia azarae): UQCRFS1 (Q69BJ9)
- Arabidopsis thaliana (Mouse-ear cress): UCR1-1 (Q94JS0), UCR1-2 (Q9LYR2)
- Blastochloris viridis (Rhodopseudomonas viridis): petA (P81380)
- Bos taurus (Bovine): CYC1 (P00125), UQCRFS1 (P13272)
- Bradyrhizobium diazoefficiens (strain JCM 10833 / BCRC 13528 / IAM 13628 / NBRC 14792 / USDA 110): petA (P51130)
- Candida albicans (strain SC5314 / ATCC MYA-2876) (Yeast): CYT1 (A0A1D8PHA3), RIP1 (A0A1D8PJX3)
- Cereibacter sphaeroides (Rhodobacter sphaeroides): petA (Q02762)
- Chlorocebus aethiops (Green monkey) (Cercopithecus aethiops): UQCRFS1 (Q69BK1)
- Colobus polykomos (Western black-and-white colobus monkey): UQCRFS1 (Q69BK0)
- Corynebacterium diphtheriae (strain ATCC 700971 / NCTC 13129 / Biotype gravis): qcrB (Q6NGA3), qcrC (Q6NGA1)
- Corynebacterium efficiens (strain DSM 44549 / YS-314 / AJ 12310 / JCM 11189 / NBRC 100395): qcrB (Q8FNR2), qcrC (Q8FNR0)
- Corynebacterium glutamicum (strain ATCC 13032 / DSM 20300 / JCM 1318 / BCRC 11384 / CCUG 27702 / LMG 3730 / NBRC 12168 / NCIMB 10025 / NRRL B-2784 / 534): qcrB (Q79VE9), qcrC (Q8NNK5)
- Dictyostelium discoideum (Social amoeba): cyc1 (Q54D07)
- Drosophila melanogaster (Fruit fly): RFeSP (Q9VQ29)
- Euglena gracilis: P20114
- Gallus gallus (Chicken): UQCRFS1 (Q5ZLR5)
- Gorilla gorilla gorilla (Western lowland gorilla): UQCRFS1 (Q69BK4)
- Homo sapiens (Human): CYC1 (P08574), UQCRFS1 (P47985)
- Kluyveromyces lactis (strain ATCC 8585 / CBS 2359 / DSM 70799 / NBRC 1267 / NRRL Y-1140 / WM37) (Yeast) (Candida sphaerica): CYT1 (Q00988)
- Lagothrix lagotricha (Brown woolly monkey) (Humboldt's woolly monkey): UQCRFS1 (Q69BJ8)
- Mus musculus (Mouse): Cyc1 (Q9D0M3), Uqcrfs1 (Q9CR68)
- Mycobacterium bovis (strain ATCC BAA-935 / AF2122/97): qcrB (P63886), qcrC (P63888)
- Mycobacterium leprae (strain TN): qcrB (P15878), qcrC (O69583)
- Mycobacterium tuberculosis (strain ATCC 25618 / H37Rv): qcrB (P9WP37), qcrC (P9WP35)
- Mycobacterium tuberculosis (strain CDC 1551 / Oshkosh): qcrB (P9WP36), qcrC (P9WP34)
- Neurospora crassa (strain ATCC 24698 / 74-OR23-1A / CBS 708.71 / DSM 1257 / FGSC 987): cyt-1 (P07142), cob (Q35128), fes-1 (P07056)
- Nicotiana tabacum (Common tobacco): P49729, P51132, P51133, P51134, P51135
- Pan paniscus (Pygmy chimpanzee) (Bonobo): UQCRFS1 (Q69BK6)
- Pan troglodytes (Chimpanzee): UQCRFS1 (Q69BK5)
- Paracoccus denitrificans: petA (P05417)
- Pongo pygmaeus (Bornean orangutan): UQCRFS1 (Q69BK3)
- Rattus norvegicus (Rat): Uqcrfs1 (P20788)
- Rhodobacter capsulatus (Rhodopseudomonas capsulata): petA (P0CY48)
- Rhodobacter capsulatus (strain ATCC BAA-309 / NBRC 16581 / SB1003): petA (D5ANZ2)
- Rhodospirillum rubrum: petA (P23136)
- Rickettsia bellii (strain RML369-C): petA (Q1RIA5)
- Rickettsia conorii (strain ATCC VR-613 / Malish 7): petA (Q92IR2)
- Rickettsia felis (strain ATCC VR-1525 / URRWXCal2) (Rickettsia azadi): petA (Q4UKR6)
- Rickettsia prowazekii (strain Madrid E): petA (Q9ZDQ5)
- Rickettsia typhi (strain ATCC VR-144 / Wilmington): petA (Q68XA0)
- Saccharomyces cerevisiae (strain ATCC 204508 / S288c) (Baker's yeast): CYT1 (P07143), COB (P00163), RIP1 (P08067)
- Saimiri sciureus (Common squirrel monkey): UQCRFS1 (Q69BJ7)
- Schizosaccharomyces pombe (strain 972 / ATCC 24843) (Fission yeast): cyt1 (O59680), rip1 (Q09154)
- Shewanella oneidensis (strain ATCC 700550 / JCM 31522 / CIP 106686 / LMG 19005 / NCIMB 14063 / MR-1): cymA (Q8E8S0)
- Solanum tuberosum (Potato): CYCL (P25076), CYCL (P29610), MPP (P29677), FES1 (P37841)
- Streptomyces coelicolor (strain ATCC BAA-471 / A3(2) / M145): qcrB (Q9X806)
- Streptomyces lividans: qcrB (Q9ZFB6)
- Symphalangus syndactylus (Siamang) (Hylobates syndactylus): UQCRFS1 (Q69BJ6)
- Theropithecus gelada (Gelada baboon): UQCRFS1 (Q69BK2)
- Zea mays (Maize): P49727
